# B2M+FCGRT
Organism: Homo sapiens
Identifier: complex of P55899_P61769

Regulation collected from pathway and interaction resources:
- Signalling regulators without a cited paper, each acts on B2M+FCGRT: ALB [CellPhoneDB]

Intercellular roles and location: ecm, extracellular, receptor, transmembrane